3-Isopropenyl-6-oxoheptanoates (cpd22025) in ModelSEED biochemistry

formula C10H15O3, charge -1, mass 184.0; SMILES C=C(C)C(CCC(C)=O)CC(=O)[O-]; InChIKey NJOIWWRMLFSDTM-UHFFFAOYSA-M

Synonyms: 3-isopropenyl-6-oxoheptanoate; 6-oxo-3-(prop-1-en-2-yl)heptanoate; a 3-isopropenyl-6-oxoheptanoate

MetaCyc 3-Isopropenyl-6-oxoheptanoates; ChEBI 64234

Formed in:
- 3-Isopropenyl-4H-hexano-lactones => H+ + 3-Isopropenyl-6-oxoheptanoates (rxn25949, EC 1.14.13.105)
- NADPH + O2 + 1-Hydroxy-2-oxolimonenes => H2O + NADP + 3-Isopropenyl-6-oxoheptanoates (rxn40639)
- NADPH + O2 + 1-Hydroxymenth-8-en-2-one => H2O + NADP + 3-Isopropenyl-6-oxoheptanoates (rxn53807)